Relations of Homo sapiens SNORA38B in Comparative Toxicogenomics Database, through Pathway Commons

SNORA38B is affected by DDT [PMID 25014179]; Resveratrol [PMID 23557933]; aflatoxin B1 [PMID 27153756]; bisphenol A [PMID 29275510]; versicolorin A [PMID 32106047].